Ortholog: acetylajmaline esterase
KEGG ortholog K21026
Symbol: AAE
EC: 3.1.1.80

[Reactions catalysed]
* 17-O-Acetylnorajmaline + H2O <=> Norajmaline + Acetate (R05880)
* 17-O-Acetylajmaline + H2O <=> Ajmaline + Acetate (R07513)

[Pathways]
* Indole alkaloid biosynthesis (map00901)
* Metabolic pathways (map01100)
* Biosynthesis of secondary metabolites (map01110)

[Modules]
* Ajmaline biosynthesis, geissoschizine => ajmaline (M00979)

[Functional classification]
* Enzymes > 3. Hydrolases > 3.1  Acting on ester bonds > 3.1.1  Carboxylic-ester hydrolases > 3.1.1.80  acetylajmaline esterase

[Cross-references]
* GO: 0033879

[References]
* Ruppert M et al. Functional expression of an ajmaline pathway-specific esterase from Rauvolfia in a novel plant-virus expression system. Planta 222:888-98 (2005) doi:10.1007/s00425-005-0031-0
